yjlB to ndh operon
Bacillus subtilis 168, SubtiWiki

Genes in order:
1. yjlB (BSU_12270): unknown
2. yjlC (BSU_12280): essential subunit of NADH dehydrogenase Ndh-YjlC
3. ndh (BSU_12290): NADH dehydrogenase (Menaquinone 7 & no proton)
